One subsystem of iCHOv1, a genome-scale metabolic model of Cricetulus griseus: 61 reactions and 13 genes.

- H2O + Keratan sulfate I → L-Fucose + Keratan sulfate I, degradation product 1 in the extracellular space. Alpha-fucosidase, extracellular, encoded by Fuca2.
- H2O + Keratan sulfate I → L-Fucose + Keratan sulfate I, degradation product 1 in the lysosome. Alpha-fucosidase, lysosomal, encoded by Fuca1.
- H2O + Keratan sulfate I, degradation product 1 → Asn X Ser FSLASH Thr l + Keratan sulfate I, degradation product 2 in the lysosome. Glycosylasparaginase, lysosomal, encoded by Aga.
- H2O + Keratan sulfate I, degradation product 2 → N-Acetyl-D-glucosamine + Keratan sulfate I, degradation product 3 in the lysosome. Endo-beta-N-acetylglucosaminidase, lysosomal, no gene assigned.
- H2O + Keratan sulfate I, degradation product 3 → N-Acetylneuraminate + Keratan sulfate I, degradation product 4 in the lysosome. Sialidase, lysosomal, encoded by Galns and Glb1 and Neu1 and Ctsa.
- H2O + Keratan sulfate I, degradation product 4 → H+ + Keratan sulfate I, degradation product 5 + Sulfate in the lysosome. Galactose-6-sulfate sulfatase, lysosomal, encoded by Galns and Glb1 and Neu1 and Ctsa.
- 2 H2O + Keratan sulfate I, degradation product 5 → 2 D-Galactose + Keratan sulfate I, degradation product 6 in the lysosome. Beta-galactosidase, lysosomal, encoded by (Galns and Glb1 and Neu1 and Ctsa) or (Glb1 and Ctsa).
- H2O + Keratan sulfate I, degradation product 6 → H+ + Keratan sulfate I, degradation product 7 + Sulfate in the lysosome. N-acetylglucosamine-6-sulfatase, lysosomal, encoded by Gns.
- 2 H2O + Keratan sulfate I, degradation product 7 → 2 N-Acetyl-D-glucosamine + Keratan sulfate I, degradation product 8 in the lysosome. Beta-N-acetylhexosaminidase, lysosomal, encoded by (Hexa and (LOC100756663 or LOC100756951 or LOC100766960)) or Hexa or LOC100756663 or LOC100756951 or LOC100766960.
- H2O + Keratan sulfate I, degradation product 8 → D-Galactose + Keratan sulfate I, degradation product 9 in the lysosome. Beta-galactosidase, lysosomal, encoded by (Galns and Glb1 and Neu1 and Ctsa) or (Glb1 and Ctsa).
- H2O + Keratan sulfate I, degradation product 9 → H+ + Keratan sulfate I, degradation product 10 + Sulfate in the lysosome. N-acetylglucosamine-6-sulfatase, lysosomal, encoded by Gns.
- H2O + Keratan sulfate I, degradation product 10 → N-Acetyl-D-glucosamine + Keratan sulfate I, degradation product 11 in the lysosome. Beta-N-acetylhexosaminidase, lysosomal, encoded by (Hexa and (LOC100756663 or LOC100756951 or LOC100766960)) or Hexa or LOC100756663 or LOC100756951 or LOC100766960.
- H2O + Keratan sulfate I, degradation product 11 → D-Galactose + Keratan sulfate I, degradation product 12 in the lysosome. Beta-galactosidase, lysosomal, encoded by (Galns and Glb1 and Neu1 and Ctsa) or (Glb1 and Ctsa).
- H2O + Keratan sulfate I, degradation product 12 → H+ + Keratan sulfate I, degradation product 13 + Sulfate in the lysosome. N-acetylglucosamine-6-sulfatase, lysosomal, encoded by Gns.
- H2O + Keratan sulfate I, degradation product 13 → N-Acetyl-D-glucosamine + Keratan sulfate I, degradation product 14 in the lysosome. Beta-N-acetylhexosaminidase, lysosomal, encoded by (Hexa and (LOC100756663 or LOC100756951 or LOC100766960)) or Hexa or LOC100756663 or LOC100756951 or LOC100766960.
- H2O + Keratan sulfate I, degradation product 14 → D-Galactose + Keratan sulfate I, degradation product 15 in the lysosome. Beta-galactosidase, lysosomal, encoded by (Galns and Glb1 and Neu1 and Ctsa) or (Glb1 and Ctsa).
- H2O + Keratan sulfate I, degradation product 15 → H+ + Keratan sulfate I, degradation product 16 + Sulfate in the lysosome. N-acetylglucosamine-6-sulfatase, lysosomal, encoded by Gns.
- H2O + Keratan sulfate I, degradation product 16 → N-Acetyl-D-glucosamine + Keratan sulfate I, degradation product 17 in the lysosome. Beta-N-acetylhexosaminidase, lysosomal, encoded by (Hexa and (LOC100756663 or LOC100756951 or LOC100766960)) or Hexa or LOC100756663 or LOC100756951 or LOC100766960.
- H2O + Keratan sulfate I, degradation product 17 → D-Galactose + Keratan sulfate I, degradation product 18 in the lysosome. Beta-galactosidase, lysosomal, encoded by (Galns and Glb1 and Neu1 and Ctsa) or (Glb1 and Ctsa).
- H2O + Keratan sulfate I, degradation product 18 → H+ + Keratan sulfate I, degradation product 19 + Sulfate in the lysosome. N-acetylglucosamine-6-sulfatase, lysosomal, encoded by Gns.
- H2O + Keratan sulfate I, degradation product 19 → N-Acetyl-D-glucosamine + Keratan sulfate I, degradation product 20 in the lysosome. Beta-N-acetylhexosaminidase, lysosomal, encoded by (Hexa and (LOC100756663 or LOC100756951 or LOC100766960)) or Hexa or LOC100756663 or LOC100756951 or LOC100766960.
- H2O + Keratan sulfate I, degradation product 20 → D-Galactose + Keratan sulfate I, degradation product 21 in the lysosome. Beta-galactosidase, lysosomal, encoded by (Galns and Glb1 and Neu1 and Ctsa) or (Glb1 and Ctsa).
- H2O + Keratan sulfate I, degradation product 21 → H+ + Keratan sulfate I, degradation product 22 + Sulfate in the lysosome. N-acetylglucosamine-6-sulfatase, lysosomal, encoded by Gns.
- H2O + Keratan sulfate I, degradation product 22 → N-Acetyl-D-glucosamine + Keratan sulfate I, degradation product 23 in the lysosome. Beta-N-acetylhexosaminidase, lysosomal, encoded by (Hexa and (LOC100756663 or LOC100756951 or LOC100766960)) or Hexa or LOC100756663 or LOC100756951 or LOC100766960.
- H2O + Keratan sulfate I, degradation product 23 → D-Galactose + Keratan sulfate I, degradation product 24 in the lysosome. Beta-galactosidase, lysosomal, encoded by (Galns and Glb1 and Neu1 and Ctsa) or (Glb1 and Ctsa).
- H2O + Keratan sulfate I, degradation product 24 → H+ + Keratan sulfate I, degradation product 25 + Sulfate in the lysosome. N-acetylglucosamine-6-sulfatase, lysosomal, encoded by Gns.
- H2O + Keratan sulfate I, degradation product 25 → N-Acetyl-D-glucosamine + Keratan sulfate I, degradation product 26 in the lysosome. Beta-N-acetylhexosaminidase, lysosomal, encoded by (Hexa and (LOC100756663 or LOC100756951 or LOC100766960)) or Hexa or LOC100756663 or LOC100756951 or LOC100766960.
- H2O + Keratan sulfate I, degradation product 26 → D-Galactose + Keratan sulfate I, degradation product 27 in the lysosome. Beta-galactosidase, lysosomal, encoded by (Galns and Glb1 and Neu1 and Ctsa) or (Glb1 and Ctsa).
- H2O + Keratan sulfate I, degradation product 27 → H+ + Keratan sulfate I, degradation product 28 + Sulfate in the lysosome. N-acetylglucosamine-6-sulfatase, lysosomal, encoded by Gns.
- H2O + Keratan sulfate I, degradation product 28 → N-Acetyl-D-glucosamine + Keratan sulfate I, degradation product 29 in the lysosome. Beta-N-acetylhexosaminidase, lysosomal, encoded by (Hexa and (LOC100756663 or LOC100756951 or LOC100766960)) or Hexa or LOC100756663 or LOC100756951 or LOC100766960.
- H2O + Keratan sulfate I, degradation product 29 → D-Galactose + Keratan sulfate I, degradation product 30 in the lysosome. Beta-galactosidase, lysosomal, encoded by (Galns and Glb1 and Neu1 and Ctsa) or (Glb1 and Ctsa).
- H2O + Keratan sulfate I, degradation product 30 → H+ + Keratan sulfate I, degradation product 31 + Sulfate in the lysosome. N-acetylglucosamine-6-sulfatase, lysosomal, encoded by Gns.
- H2O + Keratan sulfate I, degradation product 31 → N-Acetyl-D-glucosamine + Keratan sulfate I, degradation product 32 in the lysosome. Beta-N-acetylhexosaminidase, lysosomal, encoded by (Hexa and (LOC100756663 or LOC100756951 or LOC100766960)) or Hexa or LOC100756663 or LOC100756951 or LOC100766960.
- H2O + Keratan sulfate I, degradation product 32 → D-Galactose + Keratan sulfate I, degradation product 33 in the lysosome. Beta-galactosidase, lysosomal, encoded by (Galns and Glb1 and Neu1 and Ctsa) or (Glb1 and Ctsa).
- H2O + Keratan sulfate I, degradation product 33 → H+ + Keratan sulfate I, degradation product 34 + Sulfate in the lysosome. N-acetylglucosamine-6-sulfatase, lysosomal, encoded by Gns.
- H2O + Keratan sulfate I, degradation product 34 → N-Acetyl-D-glucosamine + Keratan sulfate I, degradation product 35 in the lysosome. Beta-N-acetylhexosaminidase, lysosomal, encoded by (Hexa and (LOC100756663 or LOC100756951 or LOC100766960)) or Hexa or LOC100756663 or LOC100756951 or LOC100766960.
- H2O + Keratan sulfate I, degradation product 35 → D-Galactose + Keratan sulfate I, degradation product 36 in the lysosome. Beta-galactosidase, lysosomal, encoded by (Galns and Glb1 and Neu1 and Ctsa) or (Glb1 and Ctsa).
- H2O + Keratan sulfate I, degradation product 36 → H+ + Keratan sulfate I, degradation product 37 + Sulfate in the lysosome. N-acetylglucosamine-6-sulfatase, lysosomal, encoded by Gns.
- H2O + Keratan sulfate I, degradation product 37 → N-Acetyl-D-glucosamine + Keratan sulfate I, degradation product 38 in the lysosome. Beta-N-acetylhexosaminidase, lysosomal, encoded by (Hexa and (LOC100756663 or LOC100756951 or LOC100766960)) or Hexa or LOC100756663 or LOC100756951 or LOC100766960.
- H2O + Keratan sulfate I, degradation product 38 → D-Galactose + Keratan sulfate I, degradation product 39 in the lysosome. Beta-galactosidase, lysosomal, encoded by (Galns and Glb1 and Neu1 and Ctsa) or (Glb1 and Ctsa).
- H2O + Keratan sulfate I, degradation product 39 → N-Acetyl-D-glucosamine + Keratan sulfate I, degradation product 40 in the lysosome. Beta-N-acetylhexosaminidase, lysosomal, encoded by (Hexa and (LOC100756663 or LOC100756951 or LOC100766960)) or Hexa or LOC100756663 or LOC100756951 or LOC100766960.
- H2O + Keratan sulfate I, degradation product 40 → D-Galactose + Keratan sulfate I, degradation product 41 in the lysosome. Beta-galactosidase, lysosomal, encoded by (Galns and Glb1 and Neu1 and Ctsa) or (Glb1 and Ctsa).
- H2O + Keratan sulfate I, degradation product 41 → N-Acetyl-D-glucosamine + (alpha-D-mannosyl)2-beta-D-mannosyl-N-acetylglucosamine in the lysosome. Beta-N-acetylhexosaminidase, lysosomal, encoded by (Hexa and (LOC100756663 or LOC100756951 or LOC100766960)) or Hexa or LOC100756663 or LOC100756951 or LOC100766960.
- H2O + Keratan sulfate II (core 2-linked), degradation product 1 ⇌ H+ + Keratan sulfate II (core 2-linked), degradation product 2 + Sulfate in the lysosome. Galactose-6-sulfate sulfatase, lysosomal, encoded by Galns and Glb1 and Neu1 and Ctsa.
- 2 H2O + Keratan sulfate II (core 2-linked), degradation product 2 → 2 D-Galactose + Keratan sulfate II (core 2-linked), degradation product 3 in the lysosome. Beta-galactosidase, lysosomal, encoded by (Galns and Glb1 and Neu1 and Ctsa) or (Glb1 and Ctsa).
- H2O + Keratan sulfate II (core 2-linked), degradation product 3 ⇌ H+ + Keratan sulfate II (core 2-linked), degradation product 4 + Sulfate in the lysosome. N-acetylglucosamine-6-sulfatase, lysosomal, encoded by Gns.
- H2O + Keratan sulfate II (core 2-linked), degradation product 4 → N-Acetyl-D-glucosamine + Keratan sulfate II (core 2-linked), degradation product 5 in the lysosome. Beta-N-acetylhexosaminidase, lysosomal, encoded by (Hexa and (LOC100756663 or LOC100756951 or LOC100766960)) or Hexa or LOC100756663 or LOC100756951 or LOC100766960.
- H2O + Keratan sulfate II (core 2-linked), degradation product 5 → D-Galactose + Keratan sulfate II (core 2-linked), degradation product 6 in the lysosome. Beta-galactosidase, lysosomal, encoded by (Galns and Glb1 and Neu1 and Ctsa) or (Glb1 and Ctsa).
- H2O + Keratan sulfate II (core 2-linked), degradation product 6 ⇌ H+ + Keratan sulfate II (core 2-linked), degradation product 7 + Sulfate in the lysosome. N-acetylglucosamine-6-sulfatase, lysosomal, encoded by Gns.
- H2O + Keratan sulfate II (core 2-linked), degradation product 7 → N-Acetyl-D-glucosamine + Keratan sulfate II (core 2-linked), degradation product 8 in the lysosome. Beta-N-acetylhexosaminidase, lysosomal, encoded by (Hexa and (LOC100756663 or LOC100756951 or LOC100766960)) or Hexa or LOC100756663 or LOC100756951 or LOC100766960.
- H2O + Keratan sulfate II (core 2-linked), degradation product 8 → D-Galactose + Keratan sulfate II (core 2-linked), degradation product 9 in the lysosome. Beta-galactosidase, lysosomal, encoded by (Galns and Glb1 and Neu1 and Ctsa) or (Glb1 and Ctsa).
- H2O + Keratan sulfate II (core 2-linked), degradation product 9 → N-Acetyl-D-glucosamine + F1alpha in the lysosome. Beta-N-acetylhexosaminidase, lysosomal, encoded by (Hexa and (LOC100756663 or LOC100756951 or LOC100766960)) or Hexa or LOC100756663 or LOC100756951 or LOC100766960.
- F1alpha + H2O → Core6 g + D-Galactose in the lysosome. Beta-galactosidase, lysosomal, encoded by (Galns and Glb1 and Neu1 and Ctsa) or (Glb1 and Ctsa).
- Core6 g + H2O → Tn antigen g + N-Acetyl-D-glucosamine in the lysosome. N-acetylglucosaminidase, lysosomal, no gene assigned.
- Tn antigen g + H+ + UDP → Ser FSLASH Thr g + UDP-N-acetyl-D-galactosamine in the lysosome. N-acetylgalactosaminidase, alpha-, encoded by Naga.
- H2O + Keratan sulfate II (core 4-linked), degradation product 1 ⇌ H+ + Keratan sulfate II (core 4-linked), degradation product 2 + Sulfate in the lysosome. Galactose-6-sulfate sulfatase, lysosomal, encoded by Galns and Glb1 and Neu1 and Ctsa.
- 2 H2O + Keratan sulfate II (core 4-linked), degradation product 2 → 2 D-Galactose + Keratan sulfate II (core 4-linked), degradation product 3 in the lysosome. Beta-galactosidase, lysosomal, encoded by (Galns and Glb1 and Neu1 and Ctsa) or (Glb1 and Ctsa).
- H2O + Keratan sulfate II (core 4-linked), degradation product 3 ⇌ H+ + Keratan sulfate II (core 4-linked), degradation product 4 + Sulfate in the lysosome. N-acetylglucosamine-6-sulfatase, lysosomal, encoded by Gns.
- 2 H2O + Keratan sulfate II (core 4-linked), degradation product 4 → 2 N-Acetyl-D-glucosamine + Keratan sulfate II (core 2-linked), degradation product 5 in the lysosome. Beta-N-acetylhexosaminidase, lysosomal, encoded by (Hexa and (LOC100756663 or LOC100756951 or LOC100766960)) or Hexa or LOC100756663 or LOC100756951 or LOC100766960.
- H2O + Keratan sulfate II (core 2-linked) → N-Acetylneuraminate + Keratan sulfate II (core 2-linked), degradation product 1 in the lysosome. Sialidase, lysosomal, encoded by Galns and Glb1 and Neu1 and Ctsa.
- H2O + Keratan sulfate II (core 4-linked) → N-Acetylneuraminate + Keratan sulfate II (core 4-linked), degradation product 1 in the lysosome. Sialidase, lysosomal, encoded by Galns and Glb1 and Neu1 and Ctsa.

Genes: Fuca2, Fuca1, Galns, Glb1, Neu1, Ctsa, Aga, Hexa, LOC100756663, LOC100756951, LOC100766960, Naga, Gns

Subsystem: KERATAN SULFATE DEGRADATION